Relations of Homo sapiens TESMIN in Comparative Toxicogenomics Database, through Pathway Commons
Gene-to-gene relations here were derived automatically, often by joining two papers through a shared chemical. They need not mean that one gene acts on the other.

TESMIN has its expression controlled by NOG [PMID 27188386].
TESMIN is affected by CGP 52608 [PMID 28238834]; atrazine [PMID 22378314]; benzo[a]pyrene [PMID 22316170]; bis(2-ethylhexyl) phthalate [PMID 31163220]; butanal [PMID 26079696]; carbamazepine [PMID 25979313]; dorsomorphin [PMID 27188386]; hydrogen peroxide [PMID 20044591]; niclosamide [PMID 36318118]; ozone [PMID 27206323]; phenylmercury acetate [PMID 26272509, 27188386]; silicon dioxide [PMID 25351596, 25895662, 34973136]; valproic acid [PMID 23179753, 25979313, 26272509, 27188386, 29154799]; versicolorin A [PMID 32106047]; vorinostat [PMID 26272509, 27188386].
TESMIN is in a complex with RORA.